Pathway: protoporphyrin-IX biosynthesis
Organism: Rickettsia peacockii (strain Rustic)

Class: Porphyrin-containing compound metabolism

Sub-pathway: coproporphyrinogen-III from 5-aminolevulinate
Step 2 of 4: Porphobilinogen deaminase, gene hemC (RPR_05315), UniProt C4K265, EC 2.5.1.61
  4 porphobilinogen + H2O = hydroxymethylbilane + 4 NH4(+) [RHEA:13185]
  Cofactors: dipyrromethane
  Evidence for the pathway: by sequence model
Step 4 of 4: Uroporphyrinogen decarboxylase, gene hemE (RPR_07765), UniProt C4K2Z1, EC 4.1.1.37
  uroporphyrinogen III + 4 H(+) = coproporphyrinogen III + 4 CO2 [RHEA:19865]
  Location: Cytoplasm
  Function: Catalyzes the decarboxylation of four acetate groups of uroporphyrinogen-III to yield coproporphyrinogen-III.
  Evidence for the pathway: by sequence model

Sub-pathway: protoporphyrinogen-IX from coproporphyrinogen-III (O2 route)
Step 1 of 1: Oxygen-dependent coproporphyrinogen-III oxidase, gene hemF (RPR_07740), UniProt C4K2Y8, EC 1.3.3.3
  coproporphyrinogen III + O2 + 2 H(+) = protoporphyrinogen IX + 2 CO2 + 2 H2O [RHEA:18257]
  Cofactors: a divalent metal cation
  Location: Cytoplasm
  Evidence for the pathway: by sequence model
